Enzyme: geranylgeranylglycerol-phosphate geranylgeranyltransferase
EC 2.5.1.42
Class: Transferases > Transferring alkyl or aryl groups, other than methyl groups > Transferring alkyl or aryl groups, other than methyl groups (only sub-subclass identified to date)
Systematic name: geranylgeranyl-diphosphate:3-(O-geranylgeranyl)-sn-glycerol 1-phosphate geranylgeranyltransferase
Also called: geranylgeranyloxyglycerol phosphate geranylgeranyltransferase; geranylgeranyltransferase II; (S)-2,3-di-O-geranylgeranylglyceryl phosphate synthase; DGGGP synthase; DGGGPS; geranylgeranyl diphosphate:sn-3-O-(geranylgeranyl)glycerol 1-phosphate geranylgeranyltransferase

## Reaction
geranylgeranyl diphosphate + 3-(O-geranylgeranyl)-sn-glycerol 1-phosphate = diphosphate + 2,3-bis-(O-geranylgeranyl)-sn-glycerol 1-phosphate

## Reactions in KEGG
Geranylgeranyl diphosphate + 3-(O-Geranylgeranyl)-sn-glycerol 1-phosphate <=> Diphosphate + 2,3-Bis-(O-geranylgeranyl)-sn-glycerol 1-phosphate (R04520)

## Substrates
geranylgeranyl diphosphate; 3-(O-geranylgeranyl)-sn-glycerol 1-phosphate

## Products
diphosphate; 2,3-bis-(O-geranylgeranyl)-sn-glycerol 1-phosphate

## Pathways
Glycerophospholipid metabolism (map00564)
Biosynthesis of secondary metabolites (map01110)

## Comment
This enzyme is an integral-membrane protein that carries out the second prenyltransfer reaction involved in the formation of polar membrane lipids in Archaea. Requires a divalent metal cation, such as Mg2+ or Mn2+, for activity [2]. 4-Hydroxybenzoate, 1,4-dihydroxy 2-naphthoate, homogentisate and alpha-glycerophosphate cannot act as prenyl-acceptor substrates [2]. The other enzymes involved in the biosynthesis of polar lipids in Archaea are EC 1.1.1.261 (sn-glycerol-1-phosphate dehydrogenase), EC 2.5.1.41 (phosphoglycerol geranylgeranyltransferase), which, together with this enzyme, alkylates the hydroxy groups of glycerol 1-phosphate to yield unsaturated archaetidic acid, which is acted upon by EC 2.7.7.67 [CDP-2,3-bis-(O-geranylgeranyl)-sn-glycerol synthase] to form CDP-unsaturated archaeol. The final step in the pathway involves the addition of L-serine, with concomitant removal of CMP, leading to the production of unsaturated archaetidylserine [3]. Belongs in the UbiA prenyltransferase family [2].

## Orthologs
geranylgeranylglycerol-phosphate geranylgeranyltransferase (K17105)

## History
EC 2.5.1.42 created 1992, modified 2009

## References
Zhang D-L et al. Biosynthesis of archaebacterial membranes. Formation of isoprene ethers by a prenyl transfer reaction. J Am Chem Soc 112:1264-1265 (1990)
Hemmi H et al. (S)-2,3-Di-O-geranylgeranylglyceryl phosphate synthase from the thermoacidophilic archaeon Sulfolobus solfataricus. Molecular cloning and characterization of a membrane-intrinsic prenyltransferase involved in the biosynthesis of archaeal ether-linked membrane lipids. J Biol Chem 279:50197-203 (2004) PMID:15356000
Morii H et al. CTP:2,3-di-O-geranylgeranyl-sn-glycero-1-phosphate cytidyltransferase in the methanogenic archaeon Methanothermobacter thermoautotrophicus. J Biol Chem 275:36568-74 (2000) PMID:10960477
